geraniol and nerol degradation in Streptomyces coelicolor A3(2)
Subsystem of Sco-GEM, a genome-scale metabolic model of Streptomyces coelicolor A3(2). It holds 1 reaction and 1 gene.
The model file names no subsystems; reactions are grouped by the subsystem or pathway that their identifiers have in BiGG, VMH, KEGG or MetaCyc, so a group may be only a fragment of its pathway.

- geraniol + NAD+ <=> geranial + H+ + NADH in the cytoplasm. geraniol dehydrogenase;geraniol dehydrogenase (NAD+) (EC 1.1.1.347), encoded by G_SCO6782 [SCO6782].